Published model iJS747: Folate Metabolism
Organism: Geobacter sulfurreducens PCA
5 reactions and 5 genes.
The model file names no subsystems; reactions are grouped by the subsystem or pathway that their identifiers have in BiGG, VMH, KEGG or MetaCyc, so a group may be only a fragment of its pathway.

reaction | equation | compartment | EC | gene rule | PMID
dihydrofolate reductase | dhf + nadp <-> fol + nadph | cytoplasm | - | GSU0571 | -
5-formyltetrahydrofolate cyclo-ligase | 5fothf + atp -> adp + methf + pi | cytoplasm | 6.3.3.2 | GSU1136 | -
methenyltetrahydrofolate cyclohydrolase | h2o + methf <-> 10fthf + h | cytoplasm | 1.5.1.15, 3.5.4.9 | GSU0215 or GSU0862 | -
methylenetetrahydrofolate dehydrogenase (NADP) | mlthf + nadp <-> methf + nadph | cytoplasm | 1.5.1.5 | GSU0215 or GSU0862 | -
2-amino-4-hydroxy-6-hydroxymethyldihydropteridine diphosphokinase | 2ahhmp + atp -> 2ahhmd + amp + h | cytoplasm | - | GSU2979 | -